# HrcA regulon

Organism: Mycobacterium marinum M
Source: RegPrecise 3
Regulator type: Transcription factor
Regulation mode: repressor
Size: 4 genes in 3 operons
Method: comparative genomics reconstruction; positions are relative to the first gene's start codon

Regulated operons:
- COG2331. Site: CTAGCACTTGAAACGGTAGAGTGCTAA at -55 (score 6.7). Genes: COG2331 (MMAR_4523): Conserved hypothetical protein.
- groS-groL. Site: CTAGCACTCTCATGTATAGAGTGCTAG at -233 (score 6.9). Genes: groS (MMAR_1125): Heat shock protein 60 family co-chaperone GroES; groL (MMAR_1126): Heat shock protein 60 family chaperone GroEL.
- groL2. Sites: CTTGCACTCGACATAGGCGAGTGCTAA at -210 (score 6.9); TTGGCACTCGCGACCCGCGAGTGCTAG at -175 (score 6.9). Genes: groL2 (MMAR_0759): Heat shock protein 60 family chaperone GroEL.

Biological process: Heat shock response
Effector: Heat shock
Regulator family: HrcA
Regulator locus tag: MMAR_3684
Regulog: HrcA - Mycobacteriaceae
